receptor transporter
Organism: Homo sapiens
Source: Almen2009, functional category of intercellular communication
Parent category: receptor regulator

Members (4):
RTP1, RTP2, RTP3, RTP4